# Biphenyl degradation (PW251335)

Organism: Pseudoxanthomonas spadix
Category: Metabolic

## Description
Biphenyl degradation in Pseudoxanthomonas spadix is a source of carbon and energy. Being hydrophobic biphenyl uptake in Pseudoxanthomonas spadix occurs via diffusion or through specific transport proteins or porins that facilitate passage of aromatic hydrocarbons. The process begins with the initial oxidation of biphenyl by biphenyl 2,3-dioxygenase, to formcis-2,3-Dihydro-2,3-dihydroxybiphenyl. Subsequent oxidation, reductions and hydrolysis result in the formation of 2-Oxopent-4-enoate, a precursor to the citrate cycle.

## Compounds and other labels in the diagram
2-oxopent-4-enoate; 4-hydroxy-2-oxopentanoate; Acetaldehyde; Acetyl-CoA; Benzoic acid; Biphenyl; Coenzyme A; Hydrogen Ion; NAD; NADH; Oxygen; Pyruvic acid; Water